Pathway: dimethylallyl diphosphate biosynthesis
Organism: Cereibacter sphaeroides (strain ATCC 17023 / DSM 158 / JCM 6121 / CCUG 31486 / LMG 2827 / NBRC 12203 / NCIMB 8253 / ATH 2.4.1.) (Rhodobacter sphaeroides)

Class: Isoprenoid biosynthesis

Sub-pathway: dimethylallyl diphosphate from (2E)-4-hydroxy-3-methylbutenyl diphosphate
Step 1 of 1: 4-hydroxy-3-methylbut-2-enyl diphosphate reductase, gene ispH (RHOS4_02460), UniProt Q3J5X0, EC 1.17.7.4
  isopentenyl diphosphate + 2 oxidized [2Fe-2S]-[ferredoxin] + H2O = (2E)-4-hydroxy-3-methylbut-2-enyl diphosphate + 2 reduced [2Fe-2S]-[ferredoxin] + 2 H(+) [RHEA:24488]
  dimethylallyl diphosphate + 2 oxidized [2Fe-2S]-[ferredoxin] + H2O = (2E)-4-hydroxy-3-methylbut-2-enyl diphosphate + 2 reduced [2Fe-2S]-[ferredoxin] + 2 H(+) [RHEA:24825]
  Cofactors: [4Fe-4S] cluster
  Evidence for the pathway: by sequence model

Sub-pathway: dimethylallyl diphosphate from isopentenyl diphosphate
Step 1 of 1: Isopentenyl-diphosphate Delta-isomerase, gene idi (RHOS4_18810), UniProt Q9Z5D3, EC 5.3.3.2
  isopentenyl diphosphate = dimethylallyl diphosphate [RHEA:23284]
  Cofactors: Mg(2+), Mn(2+)
  Location: Cytoplasm
  Evidence for the pathway: by sequence model
